Reaction: cis-tetradec-7-enoic acid (MNXM153529) [side 1] + H(+) (MNXM1) [side 2] + ADP (MNXM40333) [side 2] + phosphate (MNXM9) [side 2] = cis-tetradec-7-enoic acid (MNXM153529) [side 2] + ATP (MNXM3) [side 2] + H2O (WATER) [side 2]
Mass and charge balanced. Transport between compartments.
Compounds:
- cis-tetradec-7-enoic acid (MNXM153529; chebi:53206), C14H26O2, charge 0, SMILES CCCCCC/C=C\CCCCCC(=O)O
- H(+) (MNXM1; mnx:PROTON), H, charge 1, SMILES [H+]
- ADP (MNXM40333; chebi:456216), C10H12N5O10P2, charge -3, SMILES NC1=NC=NC2=C1N=CN2[C@@H]1O[C@H](COP(=O)([O-])OP(=O)([O-])[O-])[C@@H](O)[C@H]1O
- phosphate (MNXM9; chebi:43474), HO4P, charge -2, SMILES [H]OP(=O)([O-])[O-]
- ATP (MNXM3; chebi:30616), C10H12N5O13P3, charge -4, SMILES NC1=NC=NC2=C1N=CN2[C@@H]1O[C@H](COP(=O)([O-])OP(=O)([O-])OP(=O)([O-])[O-])[C@@H](O)[C@H]1O
- H2O (WATER; mnx:WATER), H2O, charge 0, SMILES [H]O[H]

The same reaction in each source database:
- BiGG: ADP C10H12N5O10P2 [cytosol] + H+ [cytosol] + Phosphate [cytosol] + 7Z-Tetradecenoic Acid [extracellular] = ATP C10H12N5O13P3 [cytosol] + H2O H2O [cytosol] + 7Z-Tetradecenoic Acid [cytosol]
- VMH: Water [cytosol] + ATP [cytosol] + 7Z-tetradecenoic acid [cytosol] => h [cytosol] + ADP [cytosol] + hydrogenphosphate [cytosol] + 7Z-tetradecenoic acid [extracellular]

Names: HMR 0207

Source identifiers: BiGG HMR_0207, VMH HMR_0207
MetaNetX MNXR158261
